# Ganglioside GM3(d20:0)

SwissLipids class SLM:000758557.
Synonyms: N-acetyl-alpha-neuraminosyl-(2->3)-beta-D-galactosyl-(1->4)-beta-D-glucosyl-(1<->1')-ceramide(d20:0) (1-)
Parent class: Ganglioside GM3
Formula: C44H78N2O21R
SMILES: O([C@@H]1[C@H]([C@H](O[C@@H]2[C@H](O[C@@H](OC[C@@H]([C@@H](CCCCCCCCCCCCCCCCC)O)NC(=O)*)[C@@H]([C@H]2O)O)CO)O[C@@H]([C@@H]1O)CO)O)[C@]3(O[C@H]([C@@H]([C@H](C3)O)NC(C)=O)[C@@H]([C@@H](CO)O)O)C([O-])=O
ChEBI: CHEBI:141687
Lipid structures in the class: 85